TREM2 signaling pathway (by Figdraw)
TREM2 signaling pathway in sepsis-induced acute lung injury: physiology, pathology, and therapeutic applications. Hong-Lei Shen, et al. Front Med (Lausanne). 2025;12(NA). PMC12183286, F2

TREM2 signaling pathway (by Figdraw). TREM-2 orchestrates the activation of signaling cascades within myeloid cells through the engagement of DAP12, DAP10, and an array of other receptors upon the detection of ligands. Notably, DAP12 is endowed with an immunoreceptor tyrosine-based activation motif (ITAM), facilitating downstream signaling, whereas DAP10 is devoid of such a motif. The formation of heterodimers between TREM-2 and either DAP12 or DAP10 catalyzes the phosphorylation of adaptor proteins, thereby igniting a cascade of downstream pathways subsequent to ligand binding. (a) In the intricate signaling network of TREM-2/DAP12, the Src kinase activates DAP12, which in turn recruits the Sos1/2 and GRB2 junction proteins, leading to the inhibition of the RAS/MEK/ERK (or MAPK) pathway, a process that curtails the release of proinflammatory cytokines. (b) TREM-2 further establishes a complex with DAP12 or DAP10, engaging in crosslinking with receptors such as CSF1R, which modulates TREM-2/DAP12 signaling through the phosphorylation of DAP12/ITAM by Src kinase. This interaction recruits spleen tyrosine kinase (SYK), setting in motion downstream signaling pathways that involve guanine nucleotide exchange factors Vav2/3, Pyk2, and PI3K, with the assistance of DAP10. (c) Conversely, the interplay between DAP12 and DOK3 facilitates the recruitment of SHIP1, an inositol phosphatase characterized by a Src homology 2 (SH2) domain, which catalyzes the conversion of PIP3 to PIP2. This pivotal process governs the involvement and activation of intracellular signaling proteins associated with the membrane through PIP3. (d) The regulatory mechanisms of transcription are mediated by β-catenin and mTORC1. The activation of AKT and mTORC2 by PIP2/3 underpins metabolic homeostasis, while the RAS/MEK/ERK pathway modulates proinflammatory gene expression, with Ca2+ modulation facilitating actin remodeling. (e) TREM2 plays a crucial role in the dual responses of immune cells—both pro-inflammatory and anti-inflammatory—triggered by TLR4. In the nascent stages of bacterial infection, various antigenic substances can directly activate the TLR4 receptor, instigating the NF-κB signaling pathway that augments the expression of inflammatory factors. Concurrently, the TREM2-DAP12-SYK pathway activates the IKK complex, promoting the degradation of IκBα and enabling NF-κB to translocate into the nucleus, thereby driving the inflammatory response. Upon activation, TREM2 recruits SHP-1, a protein that dephosphorylates critical molecules within the NF-κB pathway, such as IKKβ and p65, thereby obstructing their nuclear translocation. This mechanism effectively inhibits the excessive activation of NF-κB instigated by TLR4, leading to a reduction in the release of pro-inflammatory factors such as TNF-α and IL-6. Furthermore, it curtails glycolysis in macrophages via the AKT/mTOR pathway, diminishing the production of pro-inflammatory factors reliant on NF-κB

Text mining of the figure suggests these Homo sapiens genes: PC, TLR4, MYD88, LCP2, VAV1, GRB2, SOS2, LAT, LAT2, TREM2, SRC, DOK3, SOS1, VAV2, VAV3, CD2AP, RIN3, ADAM17, ADAM10, BIN1, SYK, RAC1, CDC42, CTNNB1, DDO
